CYP26B1 (Homo sapiens): relations recorded in Comparative Toxicogenomics Database
Gene-to-gene relations here were derived automatically, often by joining two papers through a shared chemical. They need not mean that one gene acts on the other.

CYP26B1 catalyses a step that precedes the step catalysed by CYP1A1 [PMID 10874126, 29379198]; CYP26A1 [PMID 12091498, 17460545, 25492813, 29379198]; CYP2C8 [PMID 10874126, 29379198]; CYP2C9 [PMID 10874126, 29379198]; CYP3A4 [PMID 10874126, 29379198].
CYP26B1 changes the state of AKR1C3 [PMID 29379198, 32588086]; ALB [PMID 16569428, 16608438, 17184834, 17217919, 29379198]; AMBP [PMID 16461020, 29379198]; ANGPT2 [PMID 17170094, 29379198]; APOA2 [PMID 8668150, 29379198]; APOD [PMID 28182653, 29379198]; APP [PMID 17199430, 19476501, 29379198]; AREG [PMID 17763283, 29379198]; ATG12 [PMID 28978663, 29379198]; ATG5 [PMID 28978663, 29379198]; BAX [PMID 16242776, 29379198]; BID [PMID 18098270, 29379198]; BTG2 [PMID 16782888, 29379198]; CAMK2G [PMID 17431504, 29379198]; CASP3 [PMID 15703382, 16135400, 16242776, 16291826, 16568081, 16826196 and 8 more]; CASP7 [PMID 16166294, 29379198]; CASP8 [PMID 16135400, 16242776, 18098270, 29379198]; CASP9 [PMID 16166294, 16826196, 17387344, 17701358, 29379198]; CCNA2 [PMID 12012012, 29379198]; CCNE1 [PMID 16765349, 16766008, 29379198]; CCNH [PMID 16935935, 29379198]; CD1D [PMID 17392484, 29379198]; CDK2 [PMID 12012012, 16765349, 16766008, 29379198]; CEBPA [PMID 16226872, 16325577, 16608438, 29379198]; CEBPB [PMID 16352814, 17656649, 19690170, 29379198].
CYP26B1 changes the state of CEBPE [PMID 17431504, 29379198]; CRABP2 [PMID 15958702, 16919229, 16979656, 17387344, 29379198]; CREBBP [PMID 16417649, 16757381, 17307735, 29379198]; CRIPTO [PMID 16954206, 29379198]; CRIPTO3 [PMID 16954206, 29379198]; CXCL12 [PMID 17656649, 29379198]; CXCL16 [PMID 16142401, 29379198]; CXCL8 [PMID 17235257, 17763283, 29379198]; CYP26A1 [PMID 21906690, 29379198]; CYP26C1 [PMID 21906690, 29379198]; CYP7A1 [PMID 29379198, 30709899]; DAXX [PMID 19690170, 29379198]; DFFA [PMID 17701358, 17960384, 29379198]; DPYSL2 [PMID 17229153, 29379198]; DRD2 [PMID 26655721, 29379198]; FOLR2 [PMID 16740727, 29379198]; FOS [PMID 29379198, 30709899]; GDNF [PMID 16849523, 29379198]; H3-4 [PMID 15959780, 29379198]; H4C1 [PMID 17079450, 29379198]; H4C11 [PMID 17079450, 29379198]; H4C12 [PMID 17079450, 29379198]; H4C13 [PMID 17079450, 29379198]; H4C14 [PMID 17079450, 29379198]; H4C15 [PMID 17079450, 29379198].
CYP26B1 changes the state of H4C16 [PMID 17079450, 29379198]; H4C2 [PMID 17079450, 29379198]; H4C3 [PMID 17079450, 29379198]; H4C4 [PMID 17079450, 29379198]; H4C5 [PMID 17079450, 29379198]; H4C6 [PMID 17079450, 29379198]; H4C8 [PMID 17079450, 29379198]; H4C9 [PMID 17079450, 29379198]; HAS2 [PMID 17307735, 29379198]; HGF [PMID 11223164, 17170094, 29379198]; HNF4A [PMID 29379198, 30709899]; IFNG [PMID 11970994, 16872382, 29379198]; IGF2 [PMID 16680587, 29379198]; IGF2R [PMID 16680587, 29379198]; IL10 [PMID 16872382, 17209053, 29379198]; IL12A [PMID 17118196, 29379198]; IL12B [PMID 17118196, 29379198]; IL1B [PMID 26892147, 29379198]; IL2 [PMID 12421932, 29379198]; IL4 [PMID 16872382, 29379198]; IL6 [PMID 17763283, 29379198]; INS [PMID 16473924, 29379198]; IRF1 [PMID 16530516, 29379198]; ITGAV [PMID 11369141, 11718225, 29379198]; ITGB1 [PMID 11369141, 11718225, 29379198].
CYP26B1 changes the state of JUN [PMID 29379198, 30709899]; LCN1 [PMID 16461020, 29379198]; LCN2 [PMID 16671099, 29379198]; MAPT [PMID 16417947, 26655721, 29379198]; MED1 [PMID 17307735, 29379198]; MIR223 [PMID 16325577, 29379198]; MMP2 [PMID 21274875, 24374174, 29379198]; NCOA1 [PMID 15578590, 29379198]; NCOA2 [PMID 15578590, 29379198]; NCOA3 [PMID 15578590, 16456540, 17307735, 29379198]; NFIA [PMID 16325577, 29379198]; NOS2 [PMID 17306764, 29379198]; NPHS1 [PMID 12660332, 29379198]; NPM1 [PMID 17318229, 29379198]; NR1I3 [PMID 29379198, 31312845]; NR4A1 [PMID 14592536, 29379198]; NR6A1 [PMID 16954206, 29379198]; OBP2A [PMID 16461020, 29379198]; PARP1 [PMID 14519626, 16168621, 16826196, 17387344, 21626648, 29379198 and 1 more]; PAX3 [PMID 17229153, 29379198]; PCNA [PMID 16055921, 29379198]; PDK4 [PMID 16757381, 29379198]; PML [PMID 12130515, 16935935, 28130038, 29379198]; POU2F1 [PMID 16352814, 29379198]; PPARG [PMID 14506281, 29379198].
CYP26B1 changes the state of PPP2CA [PMID 16206244, 29379198]; PRAME [PMID 16179254, 29379198]; PRMT1 [PMID 16782888, 29379198]; PTGDS [PMID 16461020, 22043816, 29379198]; PTK2 [PMID 11369141, 12431242, 14519626, 15688020, 16168621, 16196285 and 20 more]; RARA [PMID 1318502, 12130515, 14592536, 15171703, 15578590, 16055921 and 14 more]; RARB [PMID 15958702, 15959780, 16740727, 17079450, 17387344, 29379198 and 1 more]; RARG [PMID 1318502, 9144408, 12504905, 15615532, 16417947, 16740727 and 8 more]; RB1 [PMID 16226872, 29379198]; RBL2 [PMID 16206244, 29379198]; RBP1 [PMID 17079450, 29379198]; RBP4 [PMID 16461020, 29379198]; RORB [PMID 29379198, 31195007]; RXRA [PMID 14592536, 15171703, 16757381, 16946489, 17306764, 17392484 and 6 more]; RXRB [PMID 15958702, 23843199, 29379198]; RXRG [PMID 23843199, 29379198]; SAT1 [PMID 14506281, 29379198]; SCN2A [PMID 26655721, 29379198]; SIN3A [PMID 16782888, 29379198]; SLCO1A2 [PMID 22474172, 29379198]; SNAP25 [PMID 26655721, 29379198]; SP1 [PMID 16740727, 16757381, 17307735, 29379198]; SPI1 [PMID 16352814, 29379198]; SPTAN1 [PMID 16826196, 29379198]; TFAP2A [PMID 17229153, 17318229, 29379198].
CYP26B1 changes the state of TGFA [PMID 16473924, 29379198]; TGFB1 [PMID 17098229, 29379198]; TGFB2 [PMID 15970678, 16473924, 29379198]; THRB [PMID 29379198, 31566444]; TP53 [PMID 15674351, 29379198]; TUBB3 [PMID 26655721, 29379198]; VDR [PMID 22474172, 29379198]; VEGFA [PMID 16096774, 16116481, 17170094, 19910455, 29379198]; XAF1 [PMID 16530516, 29379198]; ZMYND8 [PMID 26655721, 29379198].
CYP26B1 controls consumption of all-trans-retinoic acid [PMID 9716180, 10823918, 11181079, 12711469, 14532297, 16574820 and 5 more].
CYP26B1 controls production of all-trans-retinoic acid [PMID 29379198].
CYP26B1 has its expression controlled by BMP4 [PMID 34480604]; EGF [PMID 34480604]; ESR2 [PMID 19059307]; FGF1 [PMID 34480604]; FGF2 [PMID 34480604]; FGF9 [PMID 34480604]; HGF [PMID 34480604]; INHBA [PMID 34480604]; TGFB1 [PMID 30165855]; WNT3A [PMID 34480604].
CYP26B1 has its state changed by ALDH1A1 [PMID 21906690, 27793605]; ALDH1A2 [PMID 10862743, 12547725, 16166285, 16368932, 16818722, 16982809 and 4 more]; ALDH1A3 [PMID 16207763, 16836633, 17473173, 17526768, 18831967, 21138835 and 1 more]; AQP7 [PMID 11972053, 32406909]; AQP9 [PMID 11972053, 19341753, 32406909]; AS3MT [PMID 28537708, 32406909]; CTSL [PMID 23968587, 32406909]; CYP26A1 [PMID 18059332, 21906690]; GSTO1 [PMID 16930657, 32406909]; HCAR2 [PMID 16386710, 21906690]; HCAR3 [PMID 16386710, 21906690]; HMOX1 [PMID 21660147, 21906690]; PNP [PMID 12928150, 19248796, 32406909]; PPARG [PMID 21906690]; PTGDS [PMID 16386710, 21906690]; PTGS1 [PMID 16386710, 21906690]; RDH10 [PMID 16982809, 21906690]; SDR16C5 [PMID 21906690, 27793605]; SLCO1B1 [PMID 16479312, 32406909].
CYP26B1 is affected by 17alpha-ethynylestradiol [PMID 17557909, 18936297, 23129252]; 17beta-estradiol [PMID 19619570, 30165855, 30248606, 31614463, 32088792]; 2,2',5,5'-tetrachlorobiphenyl [PMID 36804509]; 2,3,7,8-tetrachlorodibenzodioxine [PMID 16443690, 19619570, 23238561, 34747641]; 4,4'-sulfonyldiphenol [PMID 27685785, 30951980]; 5-aza-2'-deoxycytidine [PMID 23300844]; Arsenic [PMID 25304211]; BKM120 [PMID 36139627]; CGP 52608 [PMID 28238834]; CHIR 99021 [PMID 34480604]; L-ascorbic acid [PMID 34480604]; L-ascorbic acid 2-phosphate [PMID 34480604]; Lactic Acid [PMID 30851411]; N(alpha)-methyl-L-tryptophan [PMID 31054353]; N,N-diethyl-m-toluamide [PMID 27091632]; S-(1,2-dichlorovinyl)-L-cysteine [PMID 35811015]; XAV939 [PMID 34480604]; all-trans-retinoic acid [PMID 14592467, 16688765, 17185629, 17431108, 17486130, 17510468 and 12 more]; arecoline [PMID 17682004]; aristolochic acid A [PMID 33212167]; arotinoid acid [PMID 34480604]; arsenite(3-) [PMID 32406909]; azoxystrobin [PMID 33512557]; benzo[a]pyrene [PMID 27195522, 32234424]; calcitriol [PMID 16002434, 26485663].
CYP26B1 is affected by cisplatin [PMID 22023808, 23300844, 27392435]; copper(II) sulfate [PMID 19549813]; cortisol [PMID 34480604]; deguelin [PMID 33512557]; diethylstilbestrol [PMID 32088792]; doxorubicin [PMID 29803840]; fipronil [PMID 27091632]; hexadecanoic acid [PMID 30547786]; isotretinoin [PMID 17486130, 18769122]; ketoconazole [PMID 14532297, 21906690]; kojic acid [PMID 16595896]; lipopolysaccharide [PMID 35811015]; oleic acid [PMID 30547786]; phenobarbital [PMID 22258563]; picoxystrobin [PMID 33512557]; quercitrin [PMID 25193878]; quinolines [PMID 35483669]; raloxifene hydrochloride [PMID 19059307]; silicon dioxide [PMID 23806026, 25895662]; sodium arsenite [PMID 34032870, 36209798]; sotorasib [PMID 36139627]; sunitinib [PMID 31533062]; talarozole; tamoxifen [PMID 19059307]; trametinib [PMID 36139627].
CYP26B1 is affected by trichostatin A [PMID 24935251]; valproic acid [PMID 24383497, 28001369].
CYP26B1 is in a complex with G3BP1; RORA.